Ups1/Mdm35p heterodimer

Organism: Saccharomyces cerevisiae S288C

Transport
PA(16:0/16:0): Mitochondrial Outer Membrane => Inner Membrane; PA(14:0/14:0): Mitochondrial Outer Membrane => Inner Membrane; PA(10:0/10:0): Mitochondrial Outer Membrane => Inner Membrane; PA(10:0/12:0): Mitochondrial Outer Membrane => Inner Membrane; PA(10:0/14:0): Mitochondrial Outer Membrane => Inner Membrane; PA(10:0/14:1(11Z)): Mitochondrial Outer Membrane => Inner Membrane; PA(10:0/14:1(9Z)): Mitochondrial Outer Membrane => Inner Membrane; PA(10:0/15:0): Mitochondrial Outer Membrane => Inner Membrane; PA(10:0/15:1(11Z)): Mitochondrial Outer Membrane => Inner Membrane; PA(10:0/15:1(9Z)): Mitochondrial Outer Membrane => Inner Membrane; PA(10:0/16:0): Mitochondrial Outer Membrane => Inner Membrane; PA(10:0/16:1(11Z)): Mitochondrial Outer Membrane => Inner Membrane; PA(10:0/16:1(9Z)): Mitochondrial Outer Membrane => Inner Membrane; PA(10:0/18:0): Mitochondrial Outer Membrane => Inner Membrane; PA(10:0/18:1(11Z)): Mitochondrial Outer Membrane => Inner Membrane; PA(10:0/18:1(9Z)): Mitochondrial Outer Membrane => Inner Membrane; PA(10:0/20:0): Mitochondrial Outer Membrane => Inner Membrane; PA(10:0/20:1(11Z)): Mitochondrial Outer Membrane => Inner Membrane; PA(10:0/20:1(13Z)): Mitochondrial Outer Membrane => Inner Membrane; PA(10:0/22:1(11Z)): Mitochondrial Outer Membrane => Inner Membrane; PA(10:0/22:1(9Z)): Mitochondrial Outer Membrane => Inner Membrane; PA(10:0/23:1(11Z)): Mitochondrial Outer Membrane => Inner Membrane; PA(10:0/23:1(9Z)): Mitochondrial Outer Membrane => Inner Membrane; PA(10:0/24:1(11Z)): Mitochondrial Outer Membrane => Inner Membrane; PA(10:0/24:1(9Z)): Mitochondrial Outer Membrane => Inner Membrane; PA(10:0/25:1(11Z)): Mitochondrial Outer Membrane => Inner Membrane; PA(10:0/25:1(9Z)): Mitochondrial Outer Membrane => Inner Membrane; PA(10:0/26:1(11Z)): Mitochondrial Outer Membrane => Inner Membrane; PA(10:0/26:1(9Z)): Mitochondrial Outer Membrane => Inner Membrane; PA(12:0/12:0): Mitochondrial Outer Membrane => Inner Membrane; PA(12:0/14:0): Mitochondrial Outer Membrane => Inner Membrane; PA(12:0/14:1(11Z)): Mitochondrial Outer Membrane => Inner Membrane; PA(12:0/14:1(9Z)): Mitochondrial Outer Membrane => Inner Membrane; PA(12:0/15:0): Mitochondrial Outer Membrane => Inner Membrane; PA(12:0/15:1(11Z)): Mitochondrial Outer Membrane => Inner Membrane; PA(12:0/15:1(9Z)): Mitochondrial Outer Membrane => Inner Membrane; PA(12:0/16:0): Mitochondrial Outer Membrane => Inner Membrane; PA(12:0/16:1(11Z)): Mitochondrial Outer Membrane => Inner Membrane; PA(12:0/16:1(9Z)): Mitochondrial Outer Membrane => Inner Membrane; PA(18:1(9Z)/18:1(9Z)): Mitochondrial Outer Membrane => Inner Membrane; PA(12:0/18:0): Mitochondrial Outer Membrane => Inner Membrane; PA(12:0/18:1(11Z)): Mitochondrial Outer Membrane => Inner Membrane; PA(12:0/18:1(9Z)): Mitochondrial Outer Membrane => Inner Membrane; PA(12:0/20:0): Mitochondrial Outer Membrane => Inner Membrane; PA(12:0/20:1(11Z)): Mitochondrial Outer Membrane => Inner Membrane; PA(12:0/20:1(13Z)): Mitochondrial Outer Membrane => Inner Membrane; PA(12:0/22:1(11Z)): Mitochondrial Outer Membrane => Inner Membrane; PA(12:0/22:1(9Z)): Mitochondrial Outer Membrane => Inner Membrane; PA(12:0/23:1(11Z)): Mitochondrial Outer Membrane => Inner Membrane; PA(12:0/23:1(9Z)): Mitochondrial Outer Membrane => Inner Membrane; PA(12:0/24:1(11Z)): Mitochondrial Outer Membrane => Inner Membrane; PA(12:0/24:1(9Z)): Mitochondrial Outer Membrane => Inner Membrane; PA(14:0/14:1(11Z)): Mitochondrial Outer Membrane => Inner Membrane; PA(14:0/14:1(9Z)): Mitochondrial Outer Membrane => Inner Membrane; PA(14:0/15:0): Mitochondrial Outer Membrane => Inner Membrane; PA(14:0/15:1(11Z)): Mitochondrial Outer Membrane => Inner Membrane; PA(14:0/15:1(9Z)): Mitochondrial Outer Membrane => Inner Membrane; PA(14:0/16:0): Mitochondrial Outer Membrane => Inner Membrane; PA(14:0/16:1(11Z)): Mitochondrial Outer Membrane => Inner Membrane; PA(14:0/16:1(9Z)): Mitochondrial Outer Membrane => Inner Membrane; PA(14:0/18:0): Mitochondrial Outer Membrane => Inner Membrane; PA(14:0/18:1(11Z)): Mitochondrial Outer Membrane => Inner Membrane; PA(14:0/18:1(9Z)): Mitochondrial Outer Membrane => Inner Membrane; PA(14:0/20:1(11Z)): Mitochondrial Outer Membrane => Inner Membrane; PA(14:0/20:1(13Z)): Mitochondrial Outer Membrane => Inner Membrane; PA(14:0/22:1(11Z)): Mitochondrial Outer Membrane => Inner Membrane; PA(14:0/22:1(9Z)): Mitochondrial Outer Membrane => Inner Membrane; PA(14:1(11Z)/14:1(11Z)): Mitochondrial Outer Membrane => Inner Membrane; PA(14:1(11Z)/14:1(9Z)): Mitochondrial Outer Membrane => Inner Membrane; PA(14:1(11Z)/15:0): Mitochondrial Outer Membrane => Inner Membrane; PA(14:1(11Z)/15:1(11Z)): Mitochondrial Outer Membrane => Inner Membrane; PA(14:1(11Z)/15:1(9Z)): Mitochondrial Outer Membrane => Inner Membrane; PA(14:1(11Z)/16:0): Mitochondrial Outer Membrane => Inner Membrane; PA(14:1(11Z)/16:1(11Z)): Mitochondrial Outer Membrane => Inner Membrane; PA(14:1(11Z)/16:1(9Z)): Mitochondrial Outer Membrane => Inner Membrane; PA(14:1(11Z)/18:0): Mitochondrial Outer Membrane => Inner Membrane; PA(14:1(11Z)/18:1(11Z)): Mitochondrial Outer Membrane => Inner Membrane; PA(14:1(11Z)/18:1(9Z)): Mitochondrial Outer Membrane => Inner Membrane; PA(14:1(11Z)/20:0): Mitochondrial Outer Membrane => Inner Membrane; PA(14:1(11Z)/20:1(11Z)): Mitochondrial Outer Membrane => Inner Membrane; PA(14:1(11Z)/20:1(13Z)): Mitochondrial Outer Membrane => Inner Membrane; PA(14:1(11Z)/22:0): Mitochondrial Outer Membrane => Inner Membrane; PA(14:1(11Z)/22:1(11Z)): Mitochondrial Outer Membrane => Inner Membrane; PA(14:1(11Z)/22:1(9Z)): Mitochondrial Outer Membrane => Inner Membrane; PA(14:1(9Z)/14:1(11Z)): Mitochondrial Outer Membrane => Inner Membrane; PA(14:1(9Z)/14:1(9Z)): Mitochondrial Outer Membrane => Inner Membrane; PA(14:1(9Z)/15:0): Mitochondrial Outer Membrane => Inner Membrane; PA(14:1(9Z)/15:1(11Z)): Mitochondrial Outer Membrane => Inner Membrane; PA(14:1(9Z)/15:1(9Z)): Mitochondrial Outer Membrane => Inner Membrane; PA(14:1(9Z)/16:0): Mitochondrial Outer Membrane => Inner Membrane; PA(14:1(9Z)/16:1(11Z)): Mitochondrial Outer Membrane => Inner Membrane; PA(14:1(9Z)/16:1(9Z)): Mitochondrial Outer Membrane => Inner Membrane; PA(14:1(9Z)/18:0): Mitochondrial Outer Membrane => Inner Membrane; PA(14:1(9Z)/18:1(11Z)): Mitochondrial Outer Membrane => Inner Membrane; PA(14:1(9Z)/18:1(9Z)): Mitochondrial Outer Membrane => Inner Membrane; PA(14:1(9Z)/20:0): Mitochondrial Outer Membrane => Inner Membrane; PA(14:1(9Z)/20:1(11Z)): Mitochondrial Outer Membrane => Inner Membrane; PA(14:1(9Z)/20:1(13Z)): Mitochondrial Outer Membrane => Inner Membrane; PA(14:1(9Z)/22:0): Mitochondrial Outer Membrane => Inner Membrane; PA(14:1(9Z)/22:1(11Z)): Mitochondrial Outer Membrane => Inner Membrane; PA(14:1(9Z)/22:1(9Z)): Mitochondrial Outer Membrane => Inner Membrane; PA(15:0/15:0): Mitochondrial Outer Membrane => Inner Membrane; PA(15:0/15:1(11Z)): Mitochondrial Outer Membrane => Inner Membrane; PA(15:0/15:1(9Z)): Mitochondrial Outer Membrane => Inner Membrane; PA(15:0/16:0): Mitochondrial Outer Membrane => Inner Membrane; PA(15:0/16:1(11Z)): Mitochondrial Outer Membrane => Inner Membrane; PA(15:0/16:1(9Z)): Mitochondrial Outer Membrane => Inner Membrane; PA(15:0/18:1(11Z)): Mitochondrial Outer Membrane => Inner Membrane; PA(15:0/18:1(9Z)): Mitochondrial Outer Membrane => Inner Membrane; PA(15:0/20:1(11Z)): Mitochondrial Outer Membrane => Inner Membrane; PA(15:0/20:1(13Z)): Mitochondrial Outer Membrane => Inner Membrane; PA(15:1(11Z)/15:1(11Z)): Mitochondrial Outer Membrane => Inner Membrane; PA(15:1(11Z)/15:1(9Z)): Mitochondrial Outer Membrane => Inner Membrane; PA(15:1(11Z)/16:0): Mitochondrial Outer Membrane => Inner Membrane; PA(15:1(11Z)/16:1(11Z)): Mitochondrial Outer Membrane => Inner Membrane; PA(15:1(11Z)/16:1(9Z)): Mitochondrial Outer Membrane => Inner Membrane; PA(15:1(11Z)/18:0): Mitochondrial Outer Membrane => Inner Membrane; PA(15:1(11Z)/18:1(11Z)): Mitochondrial Outer Membrane => Inner Membrane; PA(15:1(11Z)/18:1(9Z)): Mitochondrial Outer Membrane => Inner Membrane; PA(15:1(11Z)/20:0): Mitochondrial Outer Membrane => Inner Membrane; PA(15:1(11Z)/20:1(11Z)): Mitochondrial Outer Membrane => Inner Membrane; PA(15:1(11Z)/20:1(13Z)): Mitochondrial Outer Membrane => Inner Membrane; PA(15:1(9Z)/15:1(11Z)): Mitochondrial Outer Membrane => Inner Membrane; PA(15:1(9Z)/15:1(9Z)): Mitochondrial Outer Membrane => Inner Membrane; PA(15:1(9Z)/16:0): Mitochondrial Outer Membrane => Inner Membrane; PA(15:1(9Z)/16:1(11Z)): Mitochondrial Outer Membrane => Inner Membrane; PA(15:1(9Z)/16:1(9Z)): Mitochondrial Outer Membrane => Inner Membrane; PA(15:1(9Z)/18:0): Mitochondrial Outer Membrane => Inner Membrane; PA(15:1(9Z)/18:1(11Z)): Mitochondrial Outer Membrane => Inner Membrane; PA(15:1(9Z)/18:1(9Z)): Mitochondrial Outer Membrane => Inner Membrane; PA(15:1(9Z)/20:0): Mitochondrial Outer Membrane => Inner Membrane; PA(15:1(9Z)/20:1(11Z)): Mitochondrial Outer Membrane => Inner Membrane; PA(15:1(9Z)/20:1(13Z)): Mitochondrial Outer Membrane => Inner Membrane; PA(16:0/16:1(11Z)): Mitochondrial Outer Membrane => Inner Membrane; PA(16:0/16:1(9Z)): Mitochondrial Outer Membrane => Inner Membrane; PA(16:0/18:0): Mitochondrial Outer Membrane => Inner Membrane; PA(16:0/18:1(11Z)): Mitochondrial Outer Membrane => Inner Membrane; PA(16:0/18:1(9Z)): Mitochondrial Outer Membrane => Inner Membrane; PA(16:0/20:1(11Z)): Mitochondrial Outer Membrane => Inner Membrane; PA(16:0/20:1(13Z)): Mitochondrial Outer Membrane => Inner Membrane; PA(16:1(11Z)/16:1(11Z)): Mitochondrial Outer Membrane => Inner Membrane; PA(16:1(11Z)/16:1(9Z)): Mitochondrial Outer Membrane => Inner Membrane; PA(16:1(11Z)/18:0): Mitochondrial Outer Membrane => Inner Membrane; PA(16:1(11Z)/18:1(11Z)): Mitochondrial Outer Membrane => Inner Membrane; PA(16:1(11Z)/18:1(9Z)): Mitochondrial Outer Membrane => Inner Membrane; PA(16:1(11Z)/20:0): Mitochondrial Outer Membrane => Inner Membrane; PA(16:1(11Z)/20:1(11Z)): Mitochondrial Outer Membrane => Inner Membrane; PA(16:1(11Z)/20:1(13Z)): Mitochondrial Outer Membrane => Inner Membrane; PA(16:1(9Z)/16:1(11Z)): Mitochondrial Outer Membrane => Inner Membrane; PA(16:1(9Z)/16:1(9Z)): Mitochondrial Outer Membrane => Inner Membrane; transporter in Inner Membrane
1,2-Diacyl-sn-glycerol 3-phosphate: Mitochondrial Outer Membrane => Mitochondrial Inner Membrane
PA(16:0/16:0): Mitochondrial Outer Membrane => Mitochondrial Inner Membrane; transporter in Mitochondrial Inner Membrane
PA(10:0/10:0): Mitochondrial Outer Membrane => Mitochondrial Inner Membrane; transporter in Mitochondrial Inner Membrane
PA(10:0/12:0): Mitochondrial Outer Membrane => Mitochondrial Inner Membrane; transporter in Mitochondrial Inner Membrane
PA(10:0/14:0): Mitochondrial Outer Membrane => Mitochondrial Inner Membrane; transporter in Mitochondrial Inner Membrane
PA(10:0/14:1(11Z)): Mitochondrial Outer Membrane => Mitochondrial Inner Membrane; transporter in Mitochondrial Inner Membrane
PA(10:0/14:1(9Z)): Mitochondrial Outer Membrane => Mitochondrial Inner Membrane; transporter in Mitochondrial Inner Membrane
PA(10:0/15:0): Mitochondrial Outer Membrane => Mitochondrial Inner Membrane; transporter in Mitochondrial Inner Membrane
PA(10:0/15:1(11Z)): Mitochondrial Outer Membrane => Mitochondrial Inner Membrane; transporter in Mitochondrial Inner Membrane
PA(10:0/15:1(9Z)): Mitochondrial Outer Membrane => Mitochondrial Inner Membrane; transporter in Mitochondrial Inner Membrane
PA(10:0/16:0): Mitochondrial Outer Membrane => Mitochondrial Inner Membrane; transporter in Mitochondrial Inner Membrane
PA(10:0/16:1(11Z)): Mitochondrial Outer Membrane => Mitochondrial Inner Membrane; transporter in Mitochondrial Inner Membrane
PA(10:0/16:1(9Z)): Mitochondrial Outer Membrane => Mitochondrial Inner Membrane; transporter in Mitochondrial Inner Membrane
PA(10:0/18:0): Mitochondrial Outer Membrane => Mitochondrial Inner Membrane; transporter in Mitochondrial Inner Membrane
PA(10:0/18:1(11Z)): Mitochondrial Outer Membrane => Mitochondrial Inner Membrane; transporter in Mitochondrial Inner Membrane
PA(10:0/18:1(9Z)): Mitochondrial Outer Membrane => Mitochondrial Inner Membrane; transporter in Mitochondrial Inner Membrane
PA(10:0/20:0): Mitochondrial Outer Membrane => Mitochondrial Inner Membrane; transporter in Mitochondrial Inner Membrane
PA(10:0/20:1(11Z)): Mitochondrial Outer Membrane => Mitochondrial Inner Membrane; transporter in Mitochondrial Inner Membrane
PA(10:0/20:1(13Z)): Mitochondrial Outer Membrane => Mitochondrial Inner Membrane; transporter in Mitochondrial Inner Membrane
PA(10:0/22:0): Mitochondrial Outer Membrane => Mitochondrial Inner Membrane; transporter in Mitochondrial Inner Membrane
PA(10:0/22:1(11Z)): Mitochondrial Outer Membrane => Mitochondrial Inner Membrane; transporter in Mitochondrial Inner Membrane
PA(10:0/22:1(9Z)): Mitochondrial Outer Membrane => Mitochondrial Inner Membrane; transporter in Mitochondrial Inner Membrane
PA(10:0/23:1(11Z)): Mitochondrial Outer Membrane => Mitochondrial Inner Membrane; transporter in Mitochondrial Inner Membrane
PA(10:0/23:1(9Z)): Mitochondrial Outer Membrane => Mitochondrial Inner Membrane; transporter in Mitochondrial Inner Membrane
PA(10:0/24:0): Mitochondrial Outer Membrane => Mitochondrial Inner Membrane; transporter in Mitochondrial Inner Membrane
PA(10:0/24:1(11Z)): Mitochondrial Outer Membrane => Mitochondrial Inner Membrane; transporter in Mitochondrial Inner Membrane
PA(10:0/24:1(9Z)): Mitochondrial Outer Membrane => Mitochondrial Inner Membrane; transporter in Mitochondrial Inner Membrane
PA(10:0/25:0): Mitochondrial Outer Membrane => Mitochondrial Inner Membrane; transporter in Mitochondrial Inner Membrane
PA(10:0/25:1(11Z)): Mitochondrial Outer Membrane => Mitochondrial Inner Membrane; transporter in Mitochondrial Inner Membrane
PA(10:0/25:1(9Z)): Mitochondrial Outer Membrane => Mitochondrial Inner Membrane; transporter in Mitochondrial Inner Membrane
PA(10:0/26:0): Mitochondrial Outer Membrane => Mitochondrial Inner Membrane; transporter in Mitochondrial Inner Membrane
PA(10:0/26:1(11Z)): Mitochondrial Outer Membrane => Mitochondrial Inner Membrane; transporter in Mitochondrial Inner Membrane
PA(10:0/26:1(9Z)): Mitochondrial Outer Membrane => Mitochondrial Inner Membrane; transporter in Mitochondrial Inner Membrane
PA(12:0/12:0): Mitochondrial Outer Membrane => Mitochondrial Inner Membrane; transporter in Mitochondrial Inner Membrane
PA(12:0/14:0): Mitochondrial Outer Membrane => Mitochondrial Inner Membrane; transporter in Mitochondrial Inner Membrane
PA(12:0/14:1(11Z)): Mitochondrial Outer Membrane => Mitochondrial Inner Membrane; transporter in Mitochondrial Inner Membrane
PA(12:0/14:1(9Z)): Mitochondrial Outer Membrane => Mitochondrial Inner Membrane; transporter in Mitochondrial Inner Membrane
PA(12:0/15:0): Mitochondrial Outer Membrane => Mitochondrial Inner Membrane; transporter in Mitochondrial Inner Membrane
PA(12:0/15:1(11Z)): Mitochondrial Outer Membrane => Mitochondrial Inner Membrane; transporter in Mitochondrial Inner Membrane
PA(12:0/15:1(9Z)): Mitochondrial Outer Membrane => Mitochondrial Inner Membrane; transporter in Mitochondrial Inner Membrane
PA(12:0/16:0): Mitochondrial Outer Membrane => Mitochondrial Inner Membrane; transporter in Mitochondrial Inner Membrane
PA(12:0/16:1(11Z)): Mitochondrial Outer Membrane => Mitochondrial Inner Membrane; transporter in Mitochondrial Inner Membrane
PA(12:0/16:1(9Z)): Mitochondrial Outer Membrane => Mitochondrial Inner Membrane; transporter in Mitochondrial Inner Membrane
PA(18:1(9Z)/18:1(9Z)): Mitochondrial Outer Membrane => Mitochondrial Inner Membrane; transporter in Mitochondrial Inner Membrane
PA(12:0/18:0): Mitochondrial Outer Membrane => Mitochondrial Inner Membrane; transporter in Mitochondrial Inner Membrane
PA(12:0/18:1(11Z)): Mitochondrial Outer Membrane => Mitochondrial Inner Membrane; transporter in Mitochondrial Inner Membrane
PA(12:0/18:1(9Z)): Mitochondrial Outer Membrane => Mitochondrial Inner Membrane; transporter in Mitochondrial Inner Membrane
PA(12:0/20:0): Mitochondrial Outer Membrane => Mitochondrial Inner Membrane; transporter in Mitochondrial Inner Membrane
PA(12:0/20:1(11Z)): Mitochondrial Outer Membrane => Mitochondrial Inner Membrane; transporter in Mitochondrial Inner Membrane
PA(12:0/20:1(13Z)): Mitochondrial Outer Membrane => Mitochondrial Inner Membrane; transporter in Mitochondrial Inner Membrane
PA(12:0/22:0): Mitochondrial Outer Membrane => Mitochondrial Inner Membrane; transporter in Mitochondrial Inner Membrane
PA(12:0/22:1(11Z)): Mitochondrial Outer Membrane => Mitochondrial Inner Membrane; transporter in Mitochondrial Inner Membrane
PA(12:0/22:1(9Z)): Mitochondrial Outer Membrane => Mitochondrial Inner Membrane; transporter in Mitochondrial Inner Membrane
PA(12:0/23:1(11Z)): Mitochondrial Outer Membrane => Mitochondrial Inner Membrane; transporter in Mitochondrial Inner Membrane
PA(12:0/23:1(9Z)): Mitochondrial Outer Membrane => Mitochondrial Inner Membrane; transporter in Mitochondrial Inner Membrane
PA(12:0/24:0): Mitochondrial Outer Membrane => Mitochondrial Inner Membrane; transporter in Mitochondrial Inner Membrane
PA(12:0/24:1(11Z)): Mitochondrial Outer Membrane => Mitochondrial Inner Membrane; transporter in Mitochondrial Inner Membrane
PA(12:0/24:1(9Z)): Mitochondrial Outer Membrane => Mitochondrial Inner Membrane; transporter in Mitochondrial Inner Membrane
PA(14:0/14:0): Mitochondrial Outer Membrane => Mitochondrial Inner Membrane; transporter in Mitochondrial Inner Membrane
PA(14:0/14:1(11Z)): Mitochondrial Outer Membrane => Mitochondrial Inner Membrane; transporter in Mitochondrial Inner Membrane
PA(14:0/14:1(9Z)): Mitochondrial Outer Membrane => Mitochondrial Inner Membrane; transporter in Mitochondrial Inner Membrane
PA(14:0/15:0): Mitochondrial Outer Membrane => Mitochondrial Inner Membrane; transporter in Mitochondrial Inner Membrane
PA(14:0/15:1(11Z)): Mitochondrial Outer Membrane => Mitochondrial Inner Membrane; transporter in Mitochondrial Inner Membrane
PA(14:0/15:1(9Z)): Mitochondrial Outer Membrane => Mitochondrial Inner Membrane; transporter in Mitochondrial Inner Membrane
PA(14:0/16:0): Mitochondrial Outer Membrane => Mitochondrial Inner Membrane; transporter in Mitochondrial Inner Membrane
PA(14:0/16:1(11Z)): Mitochondrial Outer Membrane => Mitochondrial Inner Membrane; transporter in Mitochondrial Inner Membrane
PA(14:0/16:1(9Z)): Mitochondrial Outer Membrane => Mitochondrial Inner Membrane; transporter in Mitochondrial Inner Membrane
PA(14:0/18:0): Mitochondrial Outer Membrane => Mitochondrial Inner Membrane; transporter in Mitochondrial Inner Membrane
PA(14:0/18:1(11Z)): Mitochondrial Outer Membrane => Mitochondrial Inner Membrane; transporter in Mitochondrial Inner Membrane
PA(14:0/18:1(9Z)): Mitochondrial Outer Membrane => Mitochondrial Inner Membrane; transporter in Mitochondrial Inner Membrane
PA(14:0/20:0): Mitochondrial Outer Membrane => Mitochondrial Inner Membrane; transporter in Mitochondrial Inner Membrane
PA(14:0/20:1(11Z)): Mitochondrial Outer Membrane => Mitochondrial Inner Membrane; transporter in Mitochondrial Inner Membrane
PA(14:0/20:1(13Z)): Mitochondrial Outer Membrane => Mitochondrial Inner Membrane; transporter in Mitochondrial Inner Membrane
PA(14:0/22:0): Mitochondrial Outer Membrane => Mitochondrial Inner Membrane; transporter in Mitochondrial Inner Membrane
PA(14:0/22:1(11Z)): Mitochondrial Outer Membrane => Mitochondrial Inner Membrane; transporter in Mitochondrial Inner Membrane
PA(14:0/22:1(9Z)): Mitochondrial Outer Membrane => Mitochondrial Inner Membrane; transporter in Mitochondrial Inner Membrane
PA(14:1(11Z)/14:1(11Z)): Mitochondrial Outer Membrane => Mitochondrial Inner Membrane; transporter in Mitochondrial Inner Membrane
PA(14:1(11Z)/14:1(9Z)): Mitochondrial Outer Membrane => Mitochondrial Inner Membrane; transporter in Mitochondrial Inner Membrane
PA(14:1(11Z)/15:0): Mitochondrial Outer Membrane => Mitochondrial Inner Membrane; transporter in Mitochondrial Inner Membrane
PA(14:1(11Z)/15:1(11Z)): Mitochondrial Outer Membrane => Mitochondrial Inner Membrane; transporter in Mitochondrial Inner Membrane
PA(14:1(11Z)/15:1(9Z)): Mitochondrial Outer Membrane => Mitochondrial Inner Membrane; transporter in Mitochondrial Inner Membrane
PA(14:1(11Z)/16:0): Mitochondrial Outer Membrane => Mitochondrial Inner Membrane; transporter in Mitochondrial Inner Membrane
PA(14:1(11Z)/16:1(11Z)): Mitochondrial Outer Membrane => Mitochondrial Inner Membrane; transporter in Mitochondrial Inner Membrane
PA(14:1(11Z)/16:1(9Z)): Mitochondrial Outer Membrane => Mitochondrial Inner Membrane; transporter in Mitochondrial Inner Membrane
PA(14:1(11Z)/18:0): Mitochondrial Outer Membrane => Mitochondrial Inner Membrane; transporter in Mitochondrial Inner Membrane
PA(14:1(11Z)/18:1(11Z)): Mitochondrial Outer Membrane => Mitochondrial Inner Membrane; transporter in Mitochondrial Inner Membrane
PA(14:1(11Z)/18:1(9Z)): Mitochondrial Outer Membrane => Mitochondrial Inner Membrane; transporter in Mitochondrial Inner Membrane
PA(14:1(11Z)/20:0): Mitochondrial Outer Membrane => Mitochondrial Inner Membrane; transporter in Mitochondrial Inner Membrane
PA(14:1(11Z)/20:1(11Z)): Mitochondrial Outer Membrane => Mitochondrial Inner Membrane; transporter in Mitochondrial Inner Membrane
PA(14:1(11Z)/20:1(13Z)): Mitochondrial Outer Membrane => Mitochondrial Inner Membrane; transporter in Mitochondrial Inner Membrane
PA(14:1(11Z)/22:0): Mitochondrial Outer Membrane => Mitochondrial Inner Membrane; transporter in Mitochondrial Inner Membrane
PA(14:1(11Z)/22:1(11Z)): Mitochondrial Outer Membrane => Mitochondrial Inner Membrane; transporter in Mitochondrial Inner Membrane
PA(14:1(11Z)/22:1(9Z)): Mitochondrial Outer Membrane => Mitochondrial Inner Membrane; transporter in Mitochondrial Inner Membrane
PA(14:1(9Z)/14:1(11Z)): Mitochondrial Outer Membrane => Mitochondrial Inner Membrane; transporter in Mitochondrial Inner Membrane
PA(14:1(9Z)/14:1(9Z)): Mitochondrial Outer Membrane => Mitochondrial Inner Membrane; transporter in Mitochondrial Inner Membrane
PA(14:1(9Z)/15:0): Mitochondrial Outer Membrane => Mitochondrial Inner Membrane; transporter in Mitochondrial Inner Membrane
PA(14:1(9Z)/15:1(11Z)): Mitochondrial Outer Membrane => Mitochondrial Inner Membrane; transporter in Mitochondrial Inner Membrane
PA(14:1(9Z)/15:1(9Z)): Mitochondrial Outer Membrane => Mitochondrial Inner Membrane; transporter in Mitochondrial Inner Membrane
PA(14:1(9Z)/16:0): Mitochondrial Outer Membrane => Mitochondrial Inner Membrane; transporter in Mitochondrial Inner Membrane
PA(14:1(9Z)/16:1(11Z)): Mitochondrial Outer Membrane => Mitochondrial Inner Membrane; transporter in Mitochondrial Inner Membrane
PA(14:1(9Z)/16:1(9Z)): Mitochondrial Outer Membrane => Mitochondrial Inner Membrane; transporter in Mitochondrial Inner Membrane
PA(14:1(9Z)/18:0): Mitochondrial Outer Membrane => Mitochondrial Inner Membrane; transporter in Mitochondrial Inner Membrane
PA(14:1(9Z)/18:1(11Z)): Mitochondrial Outer Membrane => Mitochondrial Inner Membrane; transporter in Mitochondrial Inner Membrane
PA(14:1(9Z)/18:1(9Z)): Mitochondrial Outer Membrane => Mitochondrial Inner Membrane; transporter in Mitochondrial Inner Membrane
PA(14:1(9Z)/20:0): Mitochondrial Outer Membrane => Mitochondrial Inner Membrane; transporter in Mitochondrial Inner Membrane
PA(14:1(9Z)/20:1(11Z)): Mitochondrial Outer Membrane => Mitochondrial Inner Membrane; transporter in Mitochondrial Inner Membrane
PA(14:1(9Z)/20:1(13Z)): Mitochondrial Outer Membrane => Mitochondrial Inner Membrane; transporter in Mitochondrial Inner Membrane
PA(14:1(9Z)/22:0): Mitochondrial Outer Membrane => Mitochondrial Inner Membrane; transporter in Mitochondrial Inner Membrane
PA(14:1(9Z)/22:1(11Z)): Mitochondrial Outer Membrane => Mitochondrial Inner Membrane; transporter in Mitochondrial Inner Membrane
PA(14:1(9Z)/22:1(9Z)): Mitochondrial Outer Membrane => Mitochondrial Inner Membrane; transporter in Mitochondrial Inner Membrane
PA(15:0/15:0): Mitochondrial Outer Membrane => Mitochondrial Inner Membrane; transporter in Mitochondrial Inner Membrane
PA(15:0/15:1(11Z)): Mitochondrial Outer Membrane => Mitochondrial Inner Membrane; transporter in Mitochondrial Inner Membrane
PA(15:0/15:1(9Z)): Mitochondrial Outer Membrane => Mitochondrial Inner Membrane; transporter in Mitochondrial Inner Membrane
PA(15:0/16:0): Mitochondrial Outer Membrane => Mitochondrial Inner Membrane; transporter in Mitochondrial Inner Membrane
PA(15:0/16:1(11Z)): Mitochondrial Outer Membrane => Mitochondrial Inner Membrane; transporter in Mitochondrial Inner Membrane
PA(15:0/16:1(9Z)): Mitochondrial Outer Membrane => Mitochondrial Inner Membrane; transporter in Mitochondrial Inner Membrane
PA(15:0/18:0): Mitochondrial Outer Membrane => Mitochondrial Inner Membrane; transporter in Mitochondrial Inner Membrane
PA(15:0/18:1(11Z)): Mitochondrial Outer Membrane => Mitochondrial Inner Membrane; transporter in Mitochondrial Inner Membrane
PA(15:0/18:1(9Z)): Mitochondrial Outer Membrane => Mitochondrial Inner Membrane; transporter in Mitochondrial Inner Membrane
PA(15:0/20:0): Mitochondrial Outer Membrane => Mitochondrial Inner Membrane; transporter in Mitochondrial Inner Membrane
PA(15:0/20:1(11Z)): Mitochondrial Outer Membrane => Mitochondrial Inner Membrane; transporter in Mitochondrial Inner Membrane
PA(15:0/20:1(13Z)): Mitochondrial Outer Membrane => Mitochondrial Inner Membrane; transporter in Mitochondrial Inner Membrane
PA(15:1(11Z)/15:1(11Z)): Mitochondrial Outer Membrane => Mitochondrial Inner Membrane; transporter in Mitochondrial Inner Membrane
PA(15:1(11Z)/15:1(9Z)): Mitochondrial Outer Membrane => Mitochondrial Inner Membrane; transporter in Mitochondrial Inner Membrane
PA(15:1(11Z)/16:0): Mitochondrial Outer Membrane => Mitochondrial Inner Membrane; transporter in Mitochondrial Inner Membrane
PA(15:1(11Z)/16:1(11Z)): Mitochondrial Outer Membrane => Mitochondrial Inner Membrane; transporter in Mitochondrial Inner Membrane
PA(15:1(11Z)/16:1(9Z)): Mitochondrial Outer Membrane => Mitochondrial Inner Membrane; transporter in Mitochondrial Inner Membrane
PA(15:1(11Z)/18:0): Mitochondrial Outer Membrane => Mitochondrial Inner Membrane; transporter in Mitochondrial Inner Membrane
PA(15:1(11Z)/18:1(11Z)): Mitochondrial Outer Membrane => Mitochondrial Inner Membrane; transporter in Mitochondrial Inner Membrane
PA(15:1(11Z)/18:1(9Z)): Mitochondrial Outer Membrane => Mitochondrial Inner Membrane; transporter in Mitochondrial Inner Membrane
PA(15:1(11Z)/20:0): Mitochondrial Outer Membrane => Mitochondrial Inner Membrane; transporter in Mitochondrial Inner Membrane
PA(15:1(11Z)/20:1(11Z)): Mitochondrial Outer Membrane => Mitochondrial Inner Membrane; transporter in Mitochondrial Inner Membrane
PA(15:1(11Z)/20:1(13Z)): Mitochondrial Outer Membrane => Mitochondrial Inner Membrane; transporter in Mitochondrial Inner Membrane
PA(15:1(9Z)/15:1(11Z)): Mitochondrial Outer Membrane => Mitochondrial Inner Membrane; transporter in Mitochondrial Inner Membrane
PA(15:1(9Z)/15:1(9Z)): Mitochondrial Outer Membrane => Mitochondrial Inner Membrane; transporter in Mitochondrial Inner Membrane
PA(15:1(9Z)/16:0): Mitochondrial Outer Membrane => Mitochondrial Inner Membrane; transporter in Mitochondrial Inner Membrane
PA(15:1(9Z)/16:1(11Z)): Mitochondrial Outer Membrane => Mitochondrial Inner Membrane; transporter in Mitochondrial Inner Membrane
PA(15:1(9Z)/16:1(9Z)): Mitochondrial Outer Membrane => Mitochondrial Inner Membrane; transporter in Mitochondrial Inner Membrane
PA(15:1(9Z)/18:0): Mitochondrial Outer Membrane => Mitochondrial Inner Membrane; transporter in Mitochondrial Inner Membrane
PA(15:1(9Z)/18:1(11Z)): Mitochondrial Outer Membrane => Mitochondrial Inner Membrane; transporter in Mitochondrial Inner Membrane
PA(15:1(9Z)/18:1(9Z)): Mitochondrial Outer Membrane => Mitochondrial Inner Membrane; transporter in Mitochondrial Inner Membrane
PA(15:1(9Z)/20:0): Mitochondrial Outer Membrane => Mitochondrial Inner Membrane; transporter in Mitochondrial Inner Membrane
PA(15:1(9Z)/20:1(11Z)): Mitochondrial Outer Membrane => Mitochondrial Inner Membrane; transporter in Mitochondrial Inner Membrane
PA(15:1(9Z)/20:1(13Z)): Mitochondrial Outer Membrane => Mitochondrial Inner Membrane; transporter in Mitochondrial Inner Membrane
PA(16:0/16:1(11Z)): Mitochondrial Outer Membrane => Mitochondrial Inner Membrane; transporter in Mitochondrial Inner Membrane
PA(16:0/16:1(9Z)): Mitochondrial Outer Membrane => Mitochondrial Inner Membrane; transporter in Mitochondrial Inner Membrane
PA(16:0/18:0): Mitochondrial Outer Membrane => Mitochondrial Inner Membrane; transporter in Mitochondrial Inner Membrane
PA(16:0/18:1(11Z)): Mitochondrial Outer Membrane => Mitochondrial Inner Membrane; transporter in Mitochondrial Inner Membrane
PA(16:0/18:1(9Z)): Mitochondrial Outer Membrane => Mitochondrial Inner Membrane; transporter in Mitochondrial Inner Membrane
PA(16:0/20:0): Mitochondrial Outer Membrane => Mitochondrial Inner Membrane; transporter in Mitochondrial Inner Membrane
PA(16:0/20:1(11Z)): Mitochondrial Outer Membrane => Mitochondrial Inner Membrane; transporter in Mitochondrial Inner Membrane
PA(16:0/20:1(13Z)): Mitochondrial Outer Membrane => Mitochondrial Inner Membrane; transporter in Mitochondrial Inner Membrane
PA(16:1(11Z)/16:1(11Z)): Mitochondrial Outer Membrane => Mitochondrial Inner Membrane; transporter in Mitochondrial Inner Membrane
PA(16:1(11Z)/16:1(9Z)): Mitochondrial Outer Membrane => Mitochondrial Inner Membrane; transporter in Mitochondrial Inner Membrane
PA(16:1(11Z)/18:0): Mitochondrial Outer Membrane => Mitochondrial Inner Membrane; transporter in Mitochondrial Inner Membrane
PA(16:1(11Z)/18:1(11Z)): Mitochondrial Outer Membrane => Mitochondrial Inner Membrane; transporter in Mitochondrial Inner Membrane
PA(16:1(11Z)/18:1(9Z)): Mitochondrial Outer Membrane => Mitochondrial Inner Membrane; transporter in Mitochondrial Inner Membrane
PA(16:1(11Z)/20:0): Mitochondrial Outer Membrane => Mitochondrial Inner Membrane; transporter in Mitochondrial Inner Membrane
PA(16:1(11Z)/20:1(11Z)): Mitochondrial Outer Membrane => Mitochondrial Inner Membrane; transporter in Mitochondrial Inner Membrane
PA(16:1(11Z)/20:1(13Z)): Mitochondrial Outer Membrane => Mitochondrial Inner Membrane; transporter in Mitochondrial Inner Membrane
PA(16:1(9Z)/16:1(11Z)): Mitochondrial Outer Membrane => Mitochondrial Inner Membrane; transporter in Mitochondrial Inner Membrane
PA(16:1(9Z)/16:1(9Z)): Mitochondrial Outer Membrane => Mitochondrial Inner Membrane; transporter in Mitochondrial Inner Membrane

Subunits
Protein UPS1, mitochondrial (UPS1, UniProt Q05776). Required for maintenance of normal mitochondrial morphology as well as PCP1-dependent processing of MGM1. With UPS2, controls the level of cardiolipin in mitochondria. Cardiolipin is a unique phospholipid with four fatty acid chains and is present mainly in the mitochondrial inner membrane where it stabilizes the electron transport chain supercomplex between complexes III and IV through direct interaction of their subunits.
Mitochondrial distribution and morphology protein 35 (MDM35, UniProt O60200). Involved in mitochondrial distribution and morphology. Mediates the import of UPS1, UPS2 and UPS3, 3 atypical mitochondrial intermembrane space (IMS) proteins lacking the two major IMS-targeting signals, into the intermembrane space.